ADGRB1 (brain-specific angiogenesis inhibitor 1)
Signalling relations curated in SPIKE. Organism: Homo sapiens.

- Member of: Adhesion GPCRs (family)
- Upstream: TP53 activates (+) ADGRB1 by transcription regulation. Automated transfer [Riley 2008, PMID 18431400]
- Interacts with: BAIAP2 (IP) [PMID 16713569]; MAGI3 (Y2H) [PMID 10748157]